A drug group

Class
* Anti-inflammatory
* DG01985  Disease modifying anti-rheumatic drug (DMARD)
* DG02020  JAK inhibitor

The drug group described above: Ivarmacitinib
KEGG drug group DG03175

Members
* D12211  Ivarmacitinib (USAN)
* D12212  Ivarmacitinib sulfate (USAN)
